Text mining of the figure suggests these Homo sapiens genes: PLAUR, SERPINA5, CPB2

Caption: Canonical signaling of the fibrinolysis pathway. Fibrinolysis is characterized by the degradation of a fibrin clot into degradation products by plasmin. Plasmin is generated from plasminogen by uPA and tPA. Several serpins and other inhibitors provide a tight regulation of this cascade. Substantial promiscuity exists across multiple elements of the pathway, providing redundant controls against inappropriate activation. AIIt and uPAR are shown as representative canonical fibrinolytic receptors for brevity. AIIt, Annexin II tetramer; PAI-1,2,3, Plasminogen Activator Inhibitor-1, 2, 3; PN-1, Protease Nexin-1; TAFI, Thrombin activatable fibrinolysis inhibitor; tPA, Tissue-type plasminogen activator; uPA, Urokinase-type plasminogen activator; uPAR, Urokinase-type plasminogen activator receptor.
Paper: Fibrinolytic Serine Proteases, Therapeutic Serpins and Inflammation: Fire Dancers and Firestorms. Jordan R. Yaron, et al. Front Cardiovasc Med. 2021;8:648947. PMC8044766, F3
Pathway figure: Canonical signaling of the fibrinolysis pathway
